One subsystem of Model Exported from COBRA Toolbox (BioModels MODEL2408040004), a genome-scale metabolic model of an unnamed organism: 9 reactions and 6 genes.

reaction | equation | compartment | EC | gene rule | PMID
STERO1 | Dimethylallyl diphosphate + Isopentenyl diphosphate → 3 Hydron + Pyrophosphate + Geranyl diphosphate | cytoplasm | 1.2.1.39 | COBRAProtein290 [MELS_1011] | -
STERO2 | Isopentenyl diphosphate + Geranyl diphosphate → 3 Hydron + Pyrophosphate + trans,trans-Farnesyl diphosphate | cytoplasm | - | COBRAProtein290 [MELS_1011] | -
STERO3 | Isopentenyl diphosphate + trans,trans-Farnesyl diphosphate → 3 Hydron + Pyrophosphate + Geranylgeranyl diphosphate | cytoplasm | 2.5.1.1 | COBRAProtein290 [MELS_1011] | -
STERO4 | Hydron + NADPH + 1-Deoxy-D-xylulose 5-phosphate → NADP+ + 2-C-Methyl-D-erythritol 4-phosphate | cytoplasm | 1.1.1.267 | COBRAProtein291 [MELS_1799] | -
STERO5 | Cytidine 5'-triphosphate + 2-C-Methyl-D-erythritol 4-phosphate → Pyrophosphate + 4-(Cytidine 5'-diphospho)-2-C-methyl-D-erythritol | cytoplasm | 2.5.1.29 | COBRAProtein292 [MELS_1375] | -
STERO6 | Adenosine 5'-triphosphate + 4-(Cytidine 5'-diphospho)-2-C-methyl-D-erythritol → Adenosine 5'-diphosphate + 2-Phospho-4-(cytidine 5'-diphospho)-2-C-methyl-D-erythritol | cytoplasm | 2.7.1.148 | COBRAProtein293 [MELS_0104] | -
STERO7 | Pyrophosphate + 2-Phospho-4-(cytidine 5'-diphospho)-2-C-methyl-D-erythritol → Cytidine 5'-triphosphate + 2-C-Methyl-D-erythritol 2,4-cyclodiphosphate | cytoplasm | 4.6.1.12 | COBRAProtein292 [MELS_1375] | -
STERO8 | 2 Reduced ferredoxin + 2-C-Methyl-D-erythritol 2,4-cyclodiphosphate → H2O + 2 Oxidized ferredoxin + 1-Hydroxy-2-methyl-2-butenyl 4-diphosphate | cytoplasm | 1.17.7.1, 1.17.7.3 | COBRAProtein294 [MELS_1797] | -
STERO9 | 2 Hydron + 2 Reduced ferredoxin + 1-Hydroxy-2-methyl-2-butenyl 4-diphosphate → H2O + 2 Oxidized ferredoxin + Dimethylallyl diphosphate | cytoplasm | 1.17.7.4 | COBRAProtein377 [MELS_0946] | -

Subsystem: Terpenoid backbone biosynthesis